2-aminoethylphosphonate degradation II

Source: MetaCyc pathway diagram

Identifier: PWY-6832

Processes:
1. (2-aminoethyl)phosphonate + pyruvate <=> phosphonoacetaldehyde + ala
   catalysed by: PhnW (needs or is activated by PLP) (inhibited by propylphosphonate, D-cycloserine, Hg2+, ethylphosphonate, cys, aminomethylphosphonate, methylphosphonate, carboxymethoxylamine, hydroxylamine)
2. phosphonoacetaldehyde + NAD+ + H2O => phosphonoacetate + NADH + 2 H+
   catalysed by: PhnY
